Type: synthetic organic

Targets:
1. beta-secretase 1 [BACE1] (inhibitor, inhibition; pIC50 8.6; human; PMID 34553934)
2. beta-secretase 2 [BACE2] (inhibitor, inhibition; pIC50 6.7; human; PMID 34553934)

Ligand: JNJ-67569762